Relations of Homo sapiens XDH in PhosphoSitePlus, through Pathway Commons

XDH has its phosphorylation controlled by CDK5 [PMID 25831123].